Curated chemical-gene interactions, Comparative Toxicogenomics Database
Organism: Homo sapiens

Interactions in context:
- the compound binds to and results in decreased activity of TBXA2R protein (PMID 19828703)
- the compound binds to and results in increased activity of TBXA2R protein (PMID 18158556)

Compound: SQ 29548 (MeSH C045749)
